PaaR regulon
Burkholderia glumae BGR1, RegPrecise 3

Biological process: Phenylacetic acid degradation
Effector: Phenylacetyl-CoA
Regulator family: TetR
Regulator locus tag: bglu_1g02350
Regulog: PaaR - Burkholderia
Regulator type: Transcription factor
Regulation mode: repressor
Size: 12 genes in 3 operons
Method: comparative genomics reconstruction; positions are relative to the first gene's start codon

Regulated operons:
- paaZ-paaF-paaY-paaK. Site: GCCGACCAACCGGTCGGTTAAT at -70 (score 6.2). Genes: paaZ (bglu_1g04490): Aldehyde dehydrogenase (EC 1.2.1.3), PaaZ; paaF (bglu_1g04480): Enoyl-CoA hydratase (EC 4.2.1.17); paaY (bglu_1g04470): thioesterase superfamily protein; paaK (bglu_1g04460): Phenylacetate-coenzyme A ligase (EC 6.2.1.30).
- paaG. Site: ATTAACCGACCGGTTGGTCGGC at -87 (score 6.5). Genes: paaG (bglu_1g04500): Enoyl-CoA hydratase (EC 4.2.1.17).
- paaA-paaB-paaC-paaD-paaE-paaW-paaR. Site: ATTAACCGACCGGACGGTTGGT at -62 (score 6.8). Genes: paaA (bglu_1g02410): Phenylacetate-CoA oxygenase, PaaA subunit; paaB (bglu_1g02400): Phenylacetate-CoA oxygenase, PaaB subunit; paaC (bglu_1g02390): Phenylacetate-CoA oxygenase, PaaC subunit; paaD (bglu_1g02380): Phenylacetate-CoA oxygenase, PaaD subunit; paaE (bglu_1g02370): Probable phenylacetic acid degradation NADH oxidoreductase paaE (EC 1.-.-.-); paaW (bglu_1g02360): Protein of unknown function DUF3658/DUF1835; paaR (bglu_1g02350): Transcriptional regulator of phenylacetic acid degradation, TetR family.
